Left side:
- 3beta-hydroxy-chol-5-ene-24-oyl-CoA [3β-hydroxychol-5-en-24-oyl-CoA(4−)]: CHEBI:86018; formula C45H68N7O18P3S, charge -4; SMILES C[C@H](CCC(=O)SCCNC(=O)CCNC(=O)[C@H](O)C(C)(C)COP(=O)([O-])OP(=O)([O-])OC[C@H]1O[C@@H](n2cnc3c(N)ncnc32)[C@H](O)[C@@H]1OP(=O)([O-])[O-])[C@H]1CC[C@H]2[C@@H]3CC=C4C[C@@H](O)CC[C@]4(C)[C@H]3CC[C@]12C
- A [hydrogen acceptor]: CHEBI:13193; formula R, charge 0; SMILES *
Right side:
- 3beta-hydroxy-chol-5,22-dien-24-oyl-CoA [3β-hydroxychola-5,22-dien-24-oyl-CoA(4−)]: CHEBI:86037; formula C45H66N7O18P3S, charge -4; SMILES C[C@H](/C=C/C(=O)SCCNC(=O)CCNC(=O)[C@H](O)C(C)(C)COP(=O)([O-])OP(=O)([O-])OC[C@H]1O[C@@H](n2cnc3c(N)ncnc32)[C@H](O)[C@@H]1OP(=O)([O-])[O-])[C@H]1CC[C@H]2[C@@H]3CC=C4C[C@@H](O)CC[C@]4(C)[C@H]3CC[C@]12C
- AH2 [hydrogen donor]: CHEBI:17499; formula H2R, charge 0; SMILES [H]*[H]
Reaction SMILES (left to right): [H][C@@]12C/C=C3/C[C@@H](O)CC[C@]3(C)[C@@]1([H])CC[C@@]1(C)[C@@]2([H])CC[C@]1([H])[C@]([H])(C)CCC(=O)SCCNC(=O)CCNC(=O)[C@H](O)C(C)(C)COP(=O)([O-])OP(=O)([O-])OC[C@H]1O[C@@H](N2C=NC3=C2N=CN=C3N)[C@H](O)[C@@H]1OP(=O)([O-])[O-].*>>[H][C@@]12C/C=C3/C[C@@H](O)CC[C@]3(C)[C@@]1([H])CC[C@@]1(C)[C@@]2([H])CC[C@]1([H])[C@]([H])(C)/C=C/C(=O)SCCNC(=O)CCNC(=O)[C@H](O)C(C)(C)COP(=O)([O-])OP(=O)([O-])OC[C@H]1O[C@@H](N2C=NC3=C(N)N=CN=C32)[C@H](O)[C@@H]1OP(=O)([O-])[O-].[H]*[H]
Status: approved, chemically balanced.

Enzymes curated in Swiss-Prot (1 proteins, 1 organisms):
- Mycobacterium tuberculosis (strain ATCC 25618 / H37Rv): fadE34, Acyl-CoA dehydrogenase FadE34 (P96855; physiological direction left-to-right; experimental; PMID:25645564)

Literature: PMID:23836861, PMID:25645564

These participants make up RHEA:46320: 3beta-hydroxy-chol-5-ene-24-oyl-CoA + A = 3beta-hydroxy-chol-5,22-dien-24-oyl-CoA + AH2
